L-selenocysteine zwitterion (Homo sapiens): relations recorded in HumanCyc
The pairs below are inferred automatically from reactions and complexes. Any citations are for those, not for the pair itself.

L-selenocysteine zwitterion is used to produce L-alanine zwitterion; acceptor; selenide.
L-selenocysteine zwitterion reacts with hydrogen donor.